Organism: Vibrio parahaemolyticus RIMD 2210633
Source: RegPrecise 3
Regulator type: RNA regulatory element
Size: 16 genes in 3 operons
Method: comparative genomics reconstruction; positions are relative to the first gene's start codon

Regulated operons:
Operon thiC-thiE-thiF-thiS-thiG-thiH
  Element: GCTTCACTTGTCGGA... at -268 (score 73.9)
  thiC (VP3027): Thiamin biosynthesis protein ThiC
  thiE (VP3026): Thiamin-phosphate pyrophosphorylase (EC 2.5.1.3)
  thiF (VP3025): Sulfur carrier protein adenylyltransferase ThiF
  thiS (VP3024): Sulfur carrier protein ThiS
  thiG (VP3023): Thiazole biosynthesis protein ThiG
  thiH (VP3022): Thiazole biosynthesis protein ThiH
Operon thiD-thiZ-thiX-thiY-tenA-thiM-thiE2
  Element: AGCGAAATAGTCGGG... at -205 (score 71.5)
  thiD (VPA0136): Phosphomethylpyrimidine kinase (EC 2.7.4.7)
  thiZ (VPA0135): Hydroxymethylpyrimidine ABC transporter, ATPase component
  thiX (VPA0134): Hydroxymethylpyrimidine ABC transporter, transmembrane component
  thiY (VPA0133): Hydroxymethylpyrimidine ABC transporter, substrate-binding component
  tenA (VPA0132): Thiaminase II (EC 3.5.99.2)
  thiM (VPA0131): Hydroxyethylthiazole kinase (EC 2.7.1.50)
  thiE2 (VPA0130): Thiamin-phosphate pyrophosphorylase (EC 2.5.1.3)
Operon thiB-thiP-thiQ
  Element: CCAACTCATCGGGGA... at -208 (score 54.7)
  thiB (VP0316): Thiamin ABC transporter, substrate-binding component
  thiP (VP0317): Thiamin ABC transporter, transmembrane component
  thiQ (VP0318): Thiamin ABC transporter, ATPase component

Regulon: TPP regulon
Biological process: Thiamine biosynthesis
Effector: Thiamine pyrophosphate
Regulator family: RF00059
Regulog: TPP - Vibrionales
